Left side:
- L-leucine [L-leucine zwitterion]: CHEBI:57427; formula C6H13NO2, charge 0; SMILES CC(C)C[C@H]([NH3+])C(=O)[O-]
- (5Z,8Z,11Z,14Z)-eicosatetraenoate [arachidonate]: CHEBI:32395; formula C20H31O2, charge -1; SMILES CCCCC/C=C\C/C=C\C/C=C\C/C=C\CCCC(=O)[O-]
Right side:
- N-(5Z,8Z,11Z,14Z-eicosatetraenoyl)-L-leucine [N-arachidonoyl-L-leucinate]: CHEBI:134103; formula C26H42NO3, charge -1; SMILES CCCCC/C=C\C/C=C\C/C=C\C/C=C\CCCC(=O)N[C@@H](CC(C)C)C(=O)[O-]
- H2O [water]: CHEBI:15377; formula H2O, charge 0; SMILES O
Reaction SMILES (left to right): CC(C)C[C@H]([NH3+])C(=O)[O-].CCCCC/C=C\C/C=C\C/C=C\C/C=C\CCCC(=O)[O-]>>CCCCC/C=C\C/C=C\C/C=C\C/C=C\CCCC(=O)N[C@@H](CC(C)C)C(=O)[O-].[H]O[H]
Status: approved, chemically balanced.

Literature: PMID:27374330

These participants make up RHEA:51444: L-leucine + (5Z,8Z,11Z,14Z)-eicosatetraenoate = N-(5Z,8Z,11Z,14Z-eicosatetraenoyl)-L-leucine + H2O
Gene Ontology function: GO:0004046 aminoacylase activity
Specific form of: an N-(fatty acyl)-L-leucine + H2O = L-leucine + a fatty acid (RHEA:64200)
